# Neuregulins
Organism: Homo sapiens
Source: HGNC, mainclass

Members (4):
1. NRG1, NRG2, NRG3, NRG4